# p-cymene methyl-monooxygenase electron transfer component
KEGG ortholog K18293
Symbol: cymAb
EC: 1.18.1.3

## Reactions catalysed
p-Cymene + Oxygen + 2 Reduced ferredoxin + 2 H+ <=> p-Cumic alcohol + 2 Oxidized ferredoxin + H2O (R05266)

## Pathways
Xylene degradation (map00622)
Metabolic pathways (map01100)
Microbial metabolism in diverse environments (map01120)
Degradation of aromatic compounds (map01220)

## Modules
Cymene degradation, p-cymene => p-cumate (M00419)

## Functional classification
Enzymes > 1. Oxidoreductases > 1.18  Acting on iron-sulfur proteins as donors > 1.18.1  With NAD+ or NADP+ as acceptor > 1.18.1.3  ferredoxin---NAD+ reductase

## Cross-references
GO: 0018639

## References
Nishio T et al. Biotransformations catalyzed by cloned p-cymene monooxygenase from Pseudomonas putida F1. Appl Microbiol Biotechnol 55:321-5 (2001) doi:10.1007/s002530000584
Eaton RW. p-Cymene catabolic pathway in Pseudomonas putida F1: cloning and characterization of DNA encoding conversion of p-cymene to p-cumate. J Bacteriol 179:3171-80 (1997) PMID:9150211
